Pathway figure: Toxicogenomic Analysis Suggests Chemical-Induced Sexual Dimorphism in the Expression of Metabolic Genes in Zebrafish Liver
Paper: Toxicogenomic Analysis Suggests Chemical-Induced Sexual Dimorphism in the Expression of Metabolic Genes in Zebrafish Liver. Xun Zhang, et al. PLoS One. 2012;7(12):e51971. PMC3525581, F7
Text mining of the figure suggests these Homo sapiens genes: HT, AN, ELN, NES

Caption: A node represents metabolic pathway and edges denote cross-talks between pathways. Size of node denotes the statistical significance (nominal p-value) of the metabolic pathway and color represents the normalized enrichment score (NES) score from Gene Set Enrichment Analysis (GSEA) analysis. The background color represents higher level of functional categories as indicated by the color code at the bottom of the figure. Panels A-D displays networks at 8, 24, 48 and 96 hours respectively.
